DYRK3
Type: protein
Organism: Homo sapiens
Identifier: O43781
Protein name: Dual specificity tyrosine-phosphorylation-regulated kinase 3

Curated causal relations that act on it:
- ATF4 (Cyclic AMP-dependent transcription factor ATF-4) represses the expression of DYRK3 by transcriptional regulation.
  Evidence (PMID 31066068; Homo sapiens, hepatoma cell line): Interestingly, the promoter activity of Dyrk3 was negatively regulated by ATF4, indicating a double-negative feedback loop.